MNXR173074: chitobiose N-acetylglucosaminohydrolase

Reaction: N,N'-diacetylchitobiose + H2O = 2 N-acetyl-beta-D-glucosamine
Mass and charge balanced.
EC numbers: 3.2.1.52 (beta-N-acetylhexosaminidase)

The same reaction in each source database:
- ModelSEED rxn15005 (chitobiose N-acetylglucosaminohydrolase; R00022): H2O + Chitobiose = 2 N-Acetyl-beta-D-glucosamine
